Reaction: 3-hydroxyanthranilate (MNXM1108156) + L-erythro-7,8-dihydrobiopterin (MNXM723641) + H2O (WATER) = anthranilate (MNXM188) + (6R)-5,6,7,8-tetrahydrobiopterin (MNXM725468) + O2 (MNXM735438)
Mass and charge balanced.
Compounds:
- 3-hydroxyanthranilate (MNXM1108156; chebi:36559), C7H6NO3, charge -1, SMILES NC1=C(C(=O)[O-])C=CC=C1O
- L-erythro-7,8-dihydrobiopterin (MNXM723641; chebi:43029), C9H13N5O3, charge 0, SMILES C[C@H](O)[C@H](O)C1=NC2=C(NC1)NC(N)=NC2=O
- H2O (WATER; mnx:WATER), H2O, charge 0, SMILES [H]O[H]
- anthranilate (MNXM188; chebi:16567), C7H6NO2, charge -1, SMILES NC1=C(C(=O)[O-])C=CC=C1
- (6R)-5,6,7,8-tetrahydrobiopterin (MNXM725468; chebi:136570), C9H15N5O3, charge 0, SMILES CC(O)C(O)[C@H]1CNC2=C(N1)C(=O)NC(N)=N2
- O2 (MNXM735438; chebi:15379), O2, charge 0, SMILES O=O

The same reaction in each source database:
- ModelSEED: O2 + Anthranilate + TETRA-H-BIOPTERIN = H2O + 3-Hydroxyanthranilate + BIOPTERIN

Names: anthranilate hydroxylase; 1.14.16.3-RXN.c; anthranilate 3-hydroxylase; anthranilate 3-monooxygenase; anthranilate,tetrahydrobiopterin:oxygen oxidoreductase (3-hydroxylating); anthranilic acid hydroxylase; anthranilic hydroxylase
EC numbers: 1.14.16.3 (Deleted entry)
Source identifiers: ModelSEED rxn17116
MetaNetX MNXR173933
